MCCC2 (Homo sapiens): relations recorded in Recon X
The pairs below are inferred automatically from reactions and complexes. Any citations are for those, not for the pair itself.

MCCC2 catalyses a step that follows the step catalysed by ACAA2 [PMID 7059658, 7649996, 7775433, 7923814, 9469587, 9568246 and 7 more]; ACADM [PMID 7059658, 11013134]; ACADSB [PMID 7059658, 11013134]; ACAT1 [PMID 676035, 7059658]; ACOT2 [PMID 7059658, 9153233, 10092594, 10578051, 10817395, 10944470 and 5 more]; ACOT7 [PMID 7059658, 9153233, 10092594, 10578051, 10817395, 10944470 and 5 more]; ACSL1 [PMID 7059658, 9784915, 10479480, 10675551, 11707336]; ACSL3 [PMID 7059658, 9784915, 10479480, 10675551, 11707336]; ACSL4 [PMID 7059658, 9784915, 10479480, 10675551, 11707336]; ACSL5 [PMID 7059658, 9784915, 10479480, 10675551, 11707336]; ADH1A [PMID 7059658]; ADH1B [PMID 7059658]; ADH1C [PMID 7059658]; ADH4 [PMID 7059658]; ADH5 [PMID 7059658]; ADH6 [PMID 7059658]; ADH7 [PMID 7059658]; ALAS1 [PMID 2263504, 7059658]; ALAS2 [PMID 2263504, 7059658]; AUH [PMID 3082934, 11181649, 11406611, 12434311]; BCKDHB [PMID 2699399, 7059658, 9665099]; CA5A [PMID 7059658, 10677517, 11181649, 11406611]; CA5B [PMID 7059658, 10677517, 11181649, 11406611]; CPT2 [PMID 7059658]; CRAT [PMID 3759988, 7059658, 11257506].
MCCC2 catalyses a step that follows the step catalysed by CS [PMID 7059658, 9933076, 16006620]; DBI [PMID 7059658, 8001684, 11859412, 16908521, 20511713]; ECHS1 [PMID 7059658, 8188708, 9073515, 11580916]; ENPP1 [PMID 1121274, 1679347, 3194209, 6378901, 7059658, 8241273]; ENTPD1 [PMID 7059658, 7592562, 11923312, 11994049, 13163064, 15893380]; ENTPD3 [PMID 7059658, 7592562, 11923312, 11994049, 13163064, 15893380]; ENTPD8 [PMID 7059658, 7592562, 11923312, 11994049, 13163064, 15893380]; GCAT [PMID 2263504, 7059658, 10712613]; GLYAT [PMID 657530, 3707752, 7059658, 10079066, 10903396, 11181649 and 1 more]; HADHB [PMID 7059658, 7649996, 7775433, 7923814, 9073515, 9469587 and 8 more]; HMGCS2 [PMID 7059658, 7893153]; IVD [PMID 3597357, 6928646, 7356336, 7640268, 9214289, 11170888 and 3 more]; LEFTY1 [PMID 3597357, 9214289, 11181649, 11406611]; MCAT [PMID 7059658, 12882974]; MCCC1 [PMID 7059658, 11181649, 11406611]; NAGS [PMID 7059658, 7126172, 8898873, 12459178, 12594532]; PANK1 [PMID 1121274, 1679347, 3194209, 6378901, 7059658, 8241273]; PANK2 [PMID 1121274, 1679347, 3194209, 6378901, 7059658, 8241273]; PANK3 [PMID 1121274, 1679347, 3194209, 6378901, 7059658, 8241273]; PANK4 [PMID 1121274, 1679347, 3194209, 6378901, 7059658, 8241273]; PYCR1 [PMID 3597357, 9214289, 11181649, 11406611]; PYCR2 [PMID 3597357, 9214289, 11181649, 11406611]; PYCR3 [PMID 3597357, 9214289, 11181649, 11406611]; SCD [PMID 7059658, 8076640, 9620315]; SCD5 [PMID 7059658, 8076640, 9620315].
MCCC2 catalyses a step that follows the step catalysed by SCP2 [PMID 7059658, 10706581]; SDS [PMID 34392, 6151837, 7059658, 7696329, 11322891, 12545200 and 1 more]; SLC25A16 [PMID 7059658, 14598172]; SPR [PMID 1735445, 1988962, 2355017, 6361812, 7059658, 7892212]; SUCLA2 [PMID 7059658, 9765291, 13783048]; SUCLG1 [PMID 7059658, 9765291, 13783048]; SUCLG2 [PMID 7059658, 9765291, 13783048]; TUBA8 [PMID 7059658, 8188708, 11580916].
MCCC2 catalyses a step that precedes the step catalysed by ACAA2 [PMID 7059658, 7649996, 7775433, 7923814, 9469587, 9568246 and 9 more]; ACACB [PMID 7059658, 10677481, 11181649, 11406611]; ACADM [PMID 2565344, 3035565, 7059658, 9819701, 20195903, 20490924]; ACADS [PMID 2565344, 3035565, 7059658, 20195903, 20490924]; ACADVL [PMID 7059658, 20195903, 20490924]; ACAT1 [PMID 676035, 7059658]; ACOT2 [PMID 7059658, 9153233, 10092594, 10578051, 10817395, 10944470 and 5 more]; ACOT7 [PMID 7059658, 9153233, 10092594, 10578051, 10817395, 10944470 and 5 more]; ACSL1 [PMID 7059658, 9784915, 10479480, 10675551, 11707336]; ACSL3 [PMID 7059658, 9784915, 10479480, 10675551, 11707336]; ACSL4 [PMID 7059658, 9784915, 10479480, 10675551, 11707336]; ACSL5 [PMID 7059658, 9784915, 10479480, 10675551, 11707336]; ACSM1 [PMID 3297476, 7059658, 11470804]; ACSS1 [PMID 4326157, 7059658, 11150295]; ADH1A [PMID 7059658]; ADH1B [PMID 7059658]; ADH1C [PMID 7059658]; ADH4 [PMID 7059658]; ADH5 [PMID 7059658]; ADH6 [PMID 7059658]; ADH7 [PMID 7059658]; ALDH6A1 [PMID 1527093, 6418146, 7059658, 10947204]; AUH [PMID 3082934, 7356336, 11170888, 11181649, 11406611, 11738050 and 2 more]; BCKDHA [PMID 1429740, 2914958, 7059658]; BCKDHB [PMID 1429740, 2699399, 2914958, 7059658, 9665099].
MCCC2 catalyses a step that precedes the step catalysed by CA5A [PMID 7059658, 8356065, 9336012, 10409679, 10677517, 11181649 and 4 more]; CA5B [PMID 7059658, 8356065, 9336012, 10409679, 10677517, 11181649 and 4 more]; CPS1 [PMID 6249820, 7059658, 10347186, 11181649, 11406611, 12853138]; CPT2 [PMID 1528846, 1988962, 7059658, 11274214]; CRAT [PMID 3759988, 7059658, 11257506]; DBI [PMID 7059658, 8001684, 11859412, 16908521, 20511713]; DBT [PMID 1429740, 2914958, 7059658]; DLD [PMID 1429740, 1542694, 2914958, 7059658, 12372595, 16436377]; DLST [PMID 1542694, 7059658]; ECHS1 [PMID 7059658, 9073515, 20195903, 20490924]; ENPP1 [PMID 1121274, 1679347, 3194209, 6378901, 7059658, 8241273]; ENTPD1 [PMID 7059658, 7592562]; ENTPD3 [PMID 7059658, 7592562]; ENTPD8 [PMID 7059658, 7592562]; GCAT [PMID 7059658, 10712613]; GLYAT [PMID 657530, 3707752, 7059658, 10079066, 10903396, 11181649 and 1 more]; GMPS [PMID 4073493, 7059658]; HADH [PMID 7059658, 20195903, 20490924]; HADHB [PMID 7059658, 7649996, 7775433, 7923814, 9073515, 9469587 and 10 more]; LEFTY1 [PMID 3597357, 9214289, 11181649, 11406611]; MCAT [PMID 7059658, 12882974]; MCCC1 [PMID 7059658, 11181649, 11406611]; NAGS [PMID 7059658, 7126172, 8898873, 12459178, 12594532]; OGDH [PMID 1542694, 7059658]; PANK1 [PMID 1121274, 1679347, 3194209, 6378901, 7059658, 8241273].
MCCC2 catalyses a step that precedes the step catalysed by PANK2 [PMID 1121274, 1679347, 3194209, 6378901, 7059658, 8241273]; PANK3 [PMID 1121274, 1679347, 3194209, 6378901, 7059658, 8241273]; PANK4 [PMID 1121274, 1679347, 3194209, 6378901, 7059658, 8241273]; PC [PMID 4826475, 6548474, 7059658, 9585002, 10229653, 11181649 and 6 more]; PCCA [PMID 3460076, 7059658, 8188292, 11181649, 11406611]; PCCB [PMID 3460076, 7059658, 8188292, 11181649, 11406611]; PDHA1 [PMID 7059658, 12372595, 16436377]; PDHA2 [PMID 7059658, 12372595, 16436377]; PDHB [PMID 7059658, 12372595, 16436377]; PDHX [PMID 1542694, 7059658, 12372595, 16436377]; PYCR1 [PMID 3597357, 9214289, 11181649, 11406611]; PYCR2 [PMID 3597357, 9214289, 11181649, 11406611]; PYCR3 [PMID 3597357, 9214289, 11181649, 11406611]; SCD [PMID 7059658, 8076640, 9620315]; SCD5 [PMID 7059658, 8076640, 9620315]; SCP2 [PMID 7059658, 10706581]; SLC25A16 [PMID 7059658, 14598172]; SPR [PMID 1735445, 1988962, 2355017, 6361812, 7059658, 7892212]; SUCLA2 [PMID 7059658, 9765291, 13783048]; SUCLG1 [PMID 7059658, 9765291, 13783048]; SUCLG2 [PMID 7059658, 9765291, 13783048].
MCCC2 controls consumption of 2-Methylglutaconic acid [PMID 7059658]; 2-methylcrotonoyl-CoA(4-) [PMID 7059658]; 3-methylbut-2-enoyl-CoA(4-) [PMID 7356336, 11170888, 11181649, 11406611, 16023992]; coenzyme A(4-) [PMID 7059658]; hydrogencarbonate [PMID 7059658, 7356336, 11170888, 11181649, 11406611, 16023992]; trans-3-methylglutaconyl-CoA(5-) [PMID 11181649, 11406611].
MCCC2 controls production of 2-Methylglutaconic acid [PMID 7059658]; 2-methylcrotonoyl-CoA(4-) [PMID 7059658]; 3-methylbut-2-enoyl-CoA(4-) [PMID 11181649, 11406611]; coenzyme A(4-) [PMID 7059658]; hydrogencarbonate [PMID 7059658, 11181649, 11406611]; trans-3-methylglutaconyl-CoA(5-) [PMID 11181649, 11406611].
MCCC2 is in a complex with MCCC1 [PMID 14681455, 17360195, 22869039].